Type: protein
Organism: Homo sapiens

Curated causal relations that act on it:
CCR4-NOT complex (complex: CNOT1, CNOT3, CNOT4, CNOT9, CNOT6L, TNKS1BP1, CNOT10, CNOT2, CNOT8, CNOT7, CNOT11, CNOT6) represses the expression of [this protein] by post transcriptional regulation.
  Evidence (PMID 31320642; Homo sapiens): In addition to its role in bulk mRNA decay, CCR4-NOT can also catalyze the deadenylation or promote translational repression of specific mRNA targets to which it is recruited by RNA binding proteins, such as Nanos, Roquin and Puf/Pumilio proteins

Regulated entity: PUM1
Identifier: Q14671
Protein name: Pumilio homolog 1